Protein: PITX1 (paired like homeodomain 1)
Species: Homo sapiens
Database: PhosphoSitePlus regulatory sites
Protein type: Cell development/differentiation; DNA-binding; Transcription factor
UniProt: P78337

Modified sites with a known effect (3):
- Y160 phosphorylation: LDLCKGGyVPQFSGL | function: protein degradation; protein stabilization | process: transcription, inhibited | PMID 26840794; 27752061
- Y175 phosphorylation: VQPYEDVyAAGYSYN | function: protein degradation; protein stabilization | process: transcription, inhibited | PMID 26840794; 27752061
- Y179 phosphorylation: EDVYAAGySYNNWAA | function: protein degradation; protein stabilization | process: transcription, inhibited | PMID 26840794; 27752061
